# Urea (JP19/USP)
KEGG drug D00023
Also called: Carbamide; Pastaron (TN)

## Properties
- Formula: CH4N2O
- Exact mass: 60.0324
- Mol weight: 60.06

## Efficacy
- Diuretic, Emollient, Keratolytic

## Class
- Dermatological agent
- DG03243  Atopic dermatitis agent

## Classification
- Anatomical Therapeutic Chemical (ATC) classification > B BLOOD AND BLOOD FORMING ORGANS > B05 BLOOD SUBSTITUTES AND PERFUSION SOLUTIONS > B05B I.V. SOLUTIONS > B05BC Solutions producing osmotic diuresis > B05BC02 Carbamide
- Anatomical Therapeutic Chemical (ATC) classification > D DERMATOLOGICALS > D02 EMOLLIENTS AND PROTECTIVES > D02A EMOLLIENTS AND PROTECTIVES > D02AE Carbamide products > D02AE01 Carbamide
- Therapeutic category of drugs in Japan > 2  Agents affecting individual organs > 26  Epidermides > 266  Emollients > 2669  Others
- Classification of Japanese OTC drugs > Agents for integumentary system > 59 Skin emollient (incl. pus extrusion)
- Risk category of Japanese OTC drugs > Third-class OTC drugs > Inorganic and organic chemicals > Urea
- Drug groups > Dermatological agent > DG03243  Atopic dermatitis agent
- Drugs listed in the Japanese Pharmacopoeia > Chemicals

## Comment
- Same as: C00086
- Therapeutic category: 2669
- ATC code: B05BC02 D02AE01
- Chemical structure group: DG00183
- Product (DG00183): D00023<JP>

## Cross-references
- CAS: 57-13-6
- PubChem: 7847091
- ChEBI: 16199
- PDB-CCD: URE[PDBj]
- LigandBox: D00023
- J-GLOBAL: J2.322A
